Reaction: coenzyme M + dimethyl sulfide = methanethiol + methyl-coenzyme M
Mass and charge balanced.
Compounds:
- coenzyme M (MNXM399; chebi:58319), C2H5O3S2, charge -1, SMILES O=S(=O)([O-])CCS
- dimethyl sulfide (MNXM444; chebi:17437), C2H6S, charge 0, SMILES CSC
- methanethiol (MNXM652; chebi:16007), CH4S, charge 0, SMILES [H]SC([H])([H])[H]
- methyl-coenzyme M (MNXM671; chebi:58286), C3H7O3S2, charge -1, SMILES CSCCS(=O)(=O)[O-]

The same reaction in each source database:
- BiGG: Methanethiol CH4S + Methylcoenzyme m = Dimethyl sulfide + Coenzyme m
- ModelSEED: Methyl sulfide + CoM = MTTL + Methyl CoM

Names: Methylthiol: coenzyme M methyltransferase; MTCMMT

Source identifiers: BiGG MTCMMT, ModelSEED rxn10574
MetaNetX MNXR101746
